Acetylcysteine (part 5 of 10)
Rattus norvegicus, Comparative Toxicogenomics Database, MeSH D000111

- EUK-134 promotes the reaction [Acetylcysteine inhibits the reaction [Zinc Sulfate results in increased expression of MT2A mRNA]] (PMID 25724285)
- EUK-134 promotes the reaction [Acetylcysteine inhibits the reaction [Zinc Sulfate results in increased expression of MT2A protein]] (PMID 25724285)
- Acetylcysteine inhibits the reaction [4-nonylphenol results in decreased phosphorylation of MTOR protein] (PMID 26804764)
- Acetylcysteine inhibits the reaction [Cadmium Chloride results in increased phosphorylation of MTOR protein] (PMID 21195169)
- [indole-3-carbinol co-treated with Diethylnitrosamine co-treated with Acetylcysteine] results in decreased expression of MUC6 mRNA (PMID 22129741)
- Acetylcysteine inhibits the reaction [Glyphosate results in increased expression of MYC mRNA] (PMID 33797725)
- Acetylcysteine inhibits the reaction [[indole-3-carbinol co-treated with Diethylnitrosamine] results in increased expression of MYC mRNA] (PMID 22129741)
- Acetylcysteine inhibits the reaction [Nitrofurazone results in increased expression of MYC mRNA] (PMID 15945272)
- Acetylcysteine inhibits the reaction [[indole-3-carbinol co-treated with Diethylnitrosamine] results in increased expression of MYCBPAP mRNA] (PMID 22129741)
- [indole-3-carbinol co-treated with Diethylnitrosamine co-treated with Acetylcysteine] results in decreased expression of MYCBPAP mRNA (PMID 22129741)
- [indole-3-carbinol co-treated with Diethylnitrosamine co-treated with Acetylcysteine] results in decreased expression of MYOG mRNA (PMID 22129741)
- [indole-3-carbinol co-treated with Diethylnitrosamine co-treated with Acetylcysteine] results in decreased expression of NCAM2 mRNA (PMID 22129741)
- Acetylcysteine inhibits the reaction [Cadmium Chloride results in increased expression of NCF1 protein] (PMID 21195169)
- Acetylcysteine inhibits the reaction [Cadmium Chloride results in increased expression of NCF2 protein] (PMID 21195169)
- Acetylcysteine inhibits the reaction [Cadmium Chloride results in increased expression of NCF4 protein] (PMID 21195169)
- Acetylcysteine inhibits the reaction [Monocrotophos results in decreased expression of ND1 mRNA] (PMID 35403558)
- Acetylcysteine inhibits the reaction [Hydrogen Peroxide results in decreased expression of ND2 mRNA] (PMID 30104959)
- Acetylcysteine inhibits the reaction [Monocrotophos results in decreased expression of ND2 mRNA] (PMID 35403558)
- Acetylcysteine inhibits the reaction [Hydrogen Peroxide results in decreased expression of ND5 mRNA] (PMID 30104959)
- Acetylcysteine inhibits the reaction [tributyltin results in decreased expression of NEFH protein] (PMID 26079211)
- Acetylcysteine inhibits the reaction [Rotenone results in decreased expression of NEFL mRNA] (PMID 31969611)
- [indole-3-carbinol co-treated with Diethylnitrosamine co-treated with Acetylcysteine] results in decreased expression of NEK4 mRNA (PMID 22129741)
- [Acetylcysteine affects the abundance of Reactive Oxygen Species] inhibits the reaction [manganese chloride results in increased activity of NFE2L2 protein] (PMID 21384399)
- [Acetylcysteine affects the abundance of Reactive Oxygen Species] inhibits the reaction [manganese chloride results in increased expression of NFE2L2 protein] (PMID 21384399)
- Acetylcysteine affects the reaction [yttrium chloride affects the expression of NFE2L2 protein] (PMID 35088107)
- [Acetylcysteine co-treated with Cadmium] results in decreased expression of NFE2L2 mRNA (PMID 34711021)
- Acetylcysteine inhibits the reaction [Arsenic Trioxide results in increased expression of and affects the localization of NFE2L2 protein] (PMID 24634002)
- Acetylcysteine inhibits the reaction [aureusidin affects the localization of NFE2L2 protein] (PMID 31790703)
- Acetylcysteine inhibits the reaction [decamethrin affects the localization of NFE2L2 protein] (PMID 17540521)
- Acetylcysteine inhibits the reaction [decamethrin results in increased activity of NFE2L2 protein] (PMID 17540521)
- Acetylcysteine inhibits the reaction [decamethrin results in increased expression of NFE2L2 protein] (PMID 17540521)
- Acetylcysteine inhibits the reaction [Doxorubicin results in decreased expression of NFE2L2 protein] (PMID 34358621)
- Acetylcysteine inhibits the reaction [ferrous sulfate affects the localization of NFE2L2 protein] (PMID 28583816)
- Acetylcysteine inhibits the reaction [Glyphosate results in decreased expression of NFE2L2 mRNA] (PMID 33797725)
- Acetylcysteine inhibits the reaction [[indole-3-carbinol co-treated with Diethylnitrosamine] results in increased expression of NFE2L2 mRNA] (PMID 22129741)
- Acetylcysteine inhibits the reaction [methylmercuric chloride results in increased expression of NFE2L2 protein] (PMID 36813253)
- Acetylcysteine inhibits the reaction [Particulate Matter results in decreased expression of NFE2L2 protein] (PMID 35285579)
- Acetylcysteine inhibits the reaction [Sodium Fluoride affects the localization of NFE2L2 protein] (PMID 30633982)
- Acetylcysteine inhibits the reaction [Sodium Fluoride results in decreased expression of NFE2L2 mRNA] (PMID 30633982)
- Acetylcysteine inhibits the reaction [tributyltin results in increased expression of NFE2L2 protein] (PMID 26079211)
- Acetylcysteine inhibits the reaction [triptolide affects the expression of NFE2L2 protein] (PMID 25169008)
- Acetylcysteine promotes the reaction [Acrylamide results in increased expression of and affects the localization of NFE2L2 protein] (PMID 29426002)
- Acetylcysteine promotes the reaction [Hydrogen Peroxide affects the localization of NFE2L2 protein] (PMID 30104959)
- [Particulate Matter co-treated with Acetylcysteine] results in increased expression of NFE2L2 protein (PMID 35285579)
- Sodium Fluoride promotes the reaction [Acetylcysteine affects the localization of NFE2L2 protein] (PMID 30633982)
- [indole-3-carbinol co-treated with Diethylnitrosamine co-treated with Acetylcysteine] results in decreased expression of NFIL3 mRNA (PMID 22129741)
- Acetylcysteine inhibits the reaction [7-ketocholesterol results in increased expression of NFKB1 protein] (PMID 25845326)
- Acetylcysteine inhibits the reaction [Lipopolysaccharides affects the localization of NFKB1 protein] (PMID 11970852)
- Acetylcysteine inhibits the reaction [Palmitic Acid results in increased expression of NFKB1 mRNA] (PMID 30259999)
- Acetylcysteine inhibits the reaction [[sodium arsenite results in increased abundance of Arsenic] which results in increased expression of NFKB1 mRNA] (PMID 32402895)
- Acetylcysteine inhibits the reaction [7-ketocholesterol results in increased expression of NFKBIA protein] (PMID 25845326)
- Acetylcysteine inhibits the reaction [Cadmium Chloride results in increased degradation of NFKBIA protein] (PMID 10636889)
- Acetylcysteine inhibits the reaction [[Diethylnitrosamine co-treated with 2-Acetylaminofluorene] results in increased phosphorylation of NFKBIA protein] (PMID 18404532)
- Acetylcysteine inhibits the reaction [ferrous sulfate results in increased phosphorylation of NFKBIA protein] (PMID 28583816)
- Acetylcysteine inhibits the reaction [Particulate Matter results in increased phosphorylation of NFKBIA protein] (PMID 35285579)
- Acetylcysteine inhibits the reaction [NGF protein results in increased localization of and results in increased activity of PRKCE protein] (PMID 18375950)
- [Acetylcysteine co-treated with Cadmium] results in increased expression of NLRP3 mRNA (PMID 34711021)
- Acetylcysteine inhibits the reaction [cadmium acetate results in increased expression of NLRP3 protein] (PMID 36347317)
- Acetylcysteine inhibits the reaction [Ceruletide results in increased expression of NLRP3 protein] (PMID 38462915)
- Acetylcysteine inhibits the reaction [nickel sulfate results in increased expression of NLRP3 mRNA] (PMID 39515573)
- Acetylcysteine inhibits the reaction [nickel sulfate results in increased expression of NLRP3 protein] (PMID 39515573)
- Acetylcysteine inhibits the reaction [Palmitic Acid results in increased expression of NLRP3 mRNA] (PMID 30259999)
- Acetylcysteine promotes the reaction [saikosaponin D inhibits the reaction [Ceruletide results in increased expression of NLRP3 protein]] (PMID 38462915)
- Acetylcysteine inhibits the reaction [cobaltous chloride results in increased expression of NOS2 protein] (PMID 23624824)
- Acetylcysteine inhibits the reaction [cypermethrin results in increased expression of NOS2 mRNA] (PMID 23900960)
- Acetylcysteine inhibits the reaction [diethyl maleate inhibits the reaction [Lipopolysaccharides results in increased expression of NOS2 protein]] (PMID 9918918)
- Acetylcysteine inhibits the reaction [Mechlorethamine results in increased expression of NOS2 mRNA] (PMID 38513841)
- Acetylcysteine inhibits the reaction [Mechlorethamine results in increased expression of NOS2 protein] (PMID 38513841)
- Acetylcysteine inhibits the reaction [Palmitic Acid results in increased expression of NOS2 mRNA] (PMID 30259999)
- Acetylcysteine inhibits the reaction [[Paraquat co-treated with Maneb] results in increased expression of NOS2 mRNA] (PMID 23159886)
- Acetylcysteine inhibits the reaction [Paraquat results in increased expression of NOS2 mRNA] (PMID 23159886)
- Acetylcysteine inhibits the reaction [TNF protein results in increased expression of NOS2 protein] (PMID 7532384)
- Acetylcysteine inhibits the reaction [Triglycerides results in decreased expression of NOS2 mRNA] (PMID 16140881)
- Acetylcysteine inhibits the reaction [Triglycerides results in decreased expression of NOS2 protein] (PMID 16140881)
- Acetylcysteine inhibits the reaction [[Lithium Carbonate results in increased abundance of Lithium] which results in increased expression of NOS3 protein] (PMID 31928237)
- Acetylcysteine inhibits the reaction [Streptozocin results in decreased phosphorylation of NOS3 protein] (PMID 21912612)
- Acetylcysteine inhibits the reaction [Triglycerides results in decreased expression of NOS3 mRNA] (PMID 16140881)
- Acetylcysteine inhibits the reaction [Triglycerides results in decreased expression of NOS3 protein] (PMID 16140881)
- Allopurinol promotes the reaction [Acetylcysteine inhibits the reaction [Streptozocin results in decreased phosphorylation of NOS3 protein]] (PMID 21912612)
- Acetylcysteine inhibits the reaction [Doxorubicin results in increased expression of NOX1 mRNA] (PMID 16213474)
- [indole-3-carbinol co-treated with Diethylnitrosamine co-treated with Acetylcysteine] results in decreased expression of NPAS2 mRNA (PMID 22129741)
- Acetylcysteine inhibits the reaction [[indole-3-carbinol co-treated with Diethylnitrosamine] results in increased expression of NPFF mRNA] (PMID 22129741)
- [indole-3-carbinol co-treated with Diethylnitrosamine co-treated with Acetylcysteine] results in decreased expression of NPFF mRNA (PMID 22129741)
- [Acetylcysteine co-treated with Sodium Fluoride] results in increased expression of NQO1 mRNA (PMID 30633982)
- Acetylcysteine inhibits the reaction [Hydrogen Peroxide results in decreased expression of NQO1 protein] (PMID 30104959)
- Acetylcysteine inhibits the reaction [[indole-3-carbinol co-treated with Diethylnitrosamine] results in increased expression of NQO1 mRNA] (PMID 22129741)
- Acetylcysteine promotes the reaction [Sodium Fluoride results in increased expression of NQO1 protein] (PMID 30633982)
- Acetylcysteine inhibits the reaction [Atorvastatin results in increased expression of NRF1 mRNA] (PMID 21775390)
- Acetylcysteine inhibits the reaction [Cadmium Chloride results in decreased expression of NRF1 mRNA] (PMID 36493885)
- Acetylcysteine inhibits the reaction [Monocrotophos results in decreased expression of NRF1 mRNA] (PMID 35403558)
- Acetylcysteine inhibits the reaction [sodium bisulfite results in decreased expression of NRF1 mRNA] (PMID 26980303)
- Acetylcysteine inhibits the reaction [[nonylphenol co-treated with octylphenol] results in decreased phosphorylation of NTRK2 protein] (PMID 38642822)
- [indole-3-carbinol co-treated with Diethylnitrosamine co-treated with Acetylcysteine] results in decreased expression of NUAK2 mRNA (PMID 22129741)
- [indole-3-carbinol co-treated with Diethylnitrosamine co-treated with Acetylcysteine] results in decreased expression of NUPR1 mRNA (PMID 22129741)
- Acetylcysteine inhibits the reaction [Glyphosate results in decreased expression of OCLN protein] (PMID 34906888)
- Acetylcysteine inhibits the reaction [Doxorubicin results in increased expression of OLR1 mRNA] (PMID 16055083)
- Acetylcysteine inhibits the reaction [Doxorubicin results in increased expression of OLR1 protein] (PMID 16055083)
- Acetylcysteine inhibits the reaction [Hydrogen Peroxide results in increased expression of OLR1 mRNA] (PMID 16055083)
- Acetylcysteine inhibits the reaction [Hydrogen Peroxide results in increased expression of OLR1 protein] (PMID 16055083)
- [indole-3-carbinol co-treated with Diethylnitrosamine co-treated with Acetylcysteine] results in decreased expression of OLR1093 mRNA (PMID 22129741)
- [indole-3-carbinol co-treated with Diethylnitrosamine co-treated with Acetylcysteine] results in decreased expression of OLR1451 mRNA (PMID 22129741)
- [indole-3-carbinol co-treated with Diethylnitrosamine co-treated with Acetylcysteine] results in decreased expression of OLR1481 mRNA (PMID 22129741)
- [indole-3-carbinol co-treated with Diethylnitrosamine co-treated with Acetylcysteine] results in decreased expression of OLR59 mRNA (PMID 22129741)
- [indole-3-carbinol co-treated with Diethylnitrosamine co-treated with Acetylcysteine] results in decreased expression of OMG mRNA (PMID 22129741)
- Acetylcysteine inhibits the reaction [15-deoxyprostaglandin J2 results in increased expression of OPA1 protein alternative form] (PMID 20678484)
- Acetylcysteine inhibits the reaction [15-deoxyprostaglandin J2 results in increased ubiquitination of OPA1 protein] (PMID 20678484)
- Acetylcysteine inhibits the reaction [Doxorubicin results in decreased expression of OPA1 protein] (PMID 37499777)
- [indole-3-carbinol co-treated with Diethylnitrosamine co-treated with Acetylcysteine] results in decreased expression of OR10AL5B mRNA (PMID 22129741)
- [indole-3-carbinol co-treated with Diethylnitrosamine co-treated with Acetylcysteine] results in decreased expression of OR12K8 mRNA (PMID 22129741)
- [indole-3-carbinol co-treated with Diethylnitrosamine co-treated with Acetylcysteine] results in decreased expression of OR13A27 mRNA (PMID 22129741)
- [indole-3-carbinol co-treated with Diethylnitrosamine co-treated with Acetylcysteine] results in decreased expression of OR1F30 mRNA (PMID 22129741)
- [indole-3-carbinol co-treated with Diethylnitrosamine co-treated with Acetylcysteine] results in decreased expression of OR2AK6 mRNA (PMID 22129741)
- [indole-3-carbinol co-treated with Diethylnitrosamine co-treated with Acetylcysteine] results in decreased expression of OR2N1E mRNA (PMID 22129741)
- [indole-3-carbinol co-treated with Diethylnitrosamine co-treated with Acetylcysteine] results in decreased expression of OR2T48E mRNA (PMID 22129741)
- [indole-3-carbinol co-treated with Diethylnitrosamine co-treated with Acetylcysteine] results in decreased expression of OR4A2 mRNA (PMID 22129741)
- [indole-3-carbinol co-treated with Diethylnitrosamine co-treated with Acetylcysteine] results in decreased expression of OR4A77D mRNA (PMID 22129741)
- [indole-3-carbinol co-treated with Diethylnitrosamine co-treated with Acetylcysteine] results in decreased expression of OR4C105B mRNA (PMID 22129741)
- [indole-3-carbinol co-treated with Diethylnitrosamine co-treated with Acetylcysteine] results in decreased expression of OR4F4B mRNA (PMID 22129741)
- [indole-3-carbinol co-treated with Diethylnitrosamine co-treated with Acetylcysteine] results in decreased expression of OR4P20B mRNA (PMID 22129741)
- [indole-3-carbinol co-treated with Diethylnitrosamine co-treated with Acetylcysteine] results in decreased expression of OR4S2 mRNA (PMID 22129741)
- [indole-3-carbinol co-treated with Diethylnitrosamine co-treated with Acetylcysteine] results in decreased expression of OR51AF1 mRNA (PMID 22129741)
- [indole-3-carbinol co-treated with Diethylnitrosamine co-treated with Acetylcysteine] results in decreased expression of OR51I2 mRNA (PMID 22129741)
- [indole-3-carbinol co-treated with Diethylnitrosamine co-treated with Acetylcysteine] results in decreased expression of OR5AK4 mRNA (PMID 22129741)
- [indole-3-carbinol co-treated with Diethylnitrosamine co-treated with Acetylcysteine] results in decreased expression of OR5AS1 mRNA (PMID 22129741)
- [indole-3-carbinol co-treated with Diethylnitrosamine co-treated with Acetylcysteine] results in decreased expression of OR5D41 mRNA (PMID 22129741)
- [indole-3-carbinol co-treated with Diethylnitrosamine co-treated with Acetylcysteine] results in decreased expression of OR5P53 mRNA (PMID 22129741)
- [indole-3-carbinol co-treated with Diethylnitrosamine co-treated with Acetylcysteine] results in decreased expression of OR6B13 mRNA (PMID 22129741)
- [indole-3-carbinol co-treated with Diethylnitrosamine co-treated with Acetylcysteine] results in decreased expression of OR6D13 mRNA (PMID 22129741)
- [indole-3-carbinol co-treated with Diethylnitrosamine co-treated with Acetylcysteine] results in decreased expression of OR6D13C mRNA (PMID 22129741)
- [indole-3-carbinol co-treated with Diethylnitrosamine co-treated with Acetylcysteine] results in decreased expression of OR7E166 mRNA (PMID 22129741)
- Acetylcysteine inhibits the reaction [[indole-3-carbinol co-treated with Diethylnitrosamine] results in increased expression of OR7G29 mRNA] (PMID 22129741)
- [indole-3-carbinol co-treated with Diethylnitrosamine co-treated with Acetylcysteine] results in decreased expression of OR7G29 mRNA (PMID 22129741)
- [indole-3-carbinol co-treated with Diethylnitrosamine co-treated with Acetylcysteine] results in decreased expression of OR8B9 mRNA (PMID 22129741)
- [indole-3-carbinol co-treated with Diethylnitrosamine co-treated with Acetylcysteine] results in decreased expression of OR8G2C mRNA (PMID 22129741)
- [indole-3-carbinol co-treated with Diethylnitrosamine co-treated with Acetylcysteine] results in decreased expression of OTOA mRNA (PMID 22129741)
- Acetylcysteine inhibits the reaction [Hydrogen Peroxide promotes the reaction [Adenosine Triphosphate results in increased activity of P2RX2 protein]] (PMID 19793987)
- Acetylcysteine inhibits the reaction [Rotenone promotes the reaction [Adenosine Triphosphate results in increased activity of P2RX2 protein]] (PMID 19793987)
- [indole-3-carbinol co-treated with Diethylnitrosamine co-treated with Acetylcysteine] results in decreased expression of P2RX5 mRNA (PMID 22129741)
- [indole-3-carbinol co-treated with Diethylnitrosamine co-treated with Acetylcysteine] results in decreased expression of PAK6 mRNA (PMID 22129741)
- [indole-3-carbinol co-treated with Diethylnitrosamine co-treated with Acetylcysteine] results in decreased expression of PAQR9 mRNA (PMID 22129741)
- Acetylcysteine inhibits the reaction [7-ketocholesterol results in increased cleavage of PARP1 protein] (PMID 25845326)
- Acetylcysteine inhibits the reaction [Arsenic Trioxide results in increased cleavage of PARP1 protein] (PMID 24634002)
- Acetylcysteine inhibits the reaction [Cadmium Chloride results in increased cleavage of and results in increased activity of PARP1 protein] (PMID 18703135)
- Acetylcysteine inhibits the reaction [Cadmium Chloride results in increased cleavage of PARP1 protein] (PMID 23405080)
- Acetylcysteine inhibits the reaction [Cadmium results in increased cleavage of PARP1 protein] (PMID 27658547)
- Acetylcysteine inhibits the reaction [Chlorpyrifos results in increased cleavage of PARP1 protein] (PMID 22714038)
- Acetylcysteine inhibits the reaction [Gentamicins results in increased activity of PARP1 protein] (PMID 11470263)
- Acetylcysteine inhibits the reaction [Malathion results in increased expression of PCK1 mRNA] (PMID 25449180)
- Acetylcysteine inhibits the reaction [Glyphosate results in increased expression of PCNA protein] (PMID 33797725)
- [indole-3-carbinol co-treated with Diethylnitrosamine co-treated with Acetylcysteine] results in decreased expression of PDE6B mRNA (PMID 22129741)
- [indole-3-carbinol co-treated with Diethylnitrosamine co-treated with Acetylcysteine] results in decreased expression of PDK4 mRNA (PMID 22129741)
- Acetylcysteine inhibits the reaction [[indole-3-carbinol co-treated with Diethylnitrosamine] results in increased expression of PEX11A mRNA] (PMID 22129741)
- [indole-3-carbinol co-treated with Diethylnitrosamine co-treated with Acetylcysteine] results in decreased expression of PEX11A mRNA (PMID 22129741)
- [indole-3-carbinol co-treated with Diethylnitrosamine co-treated with Acetylcysteine] results in decreased expression of PIM1 mRNA (PMID 22129741)
- Acetylcysteine inhibits the reaction [Cadmium results in increased expression of PINK1 mRNA] (PMID 34816377)
- Acetylcysteine inhibits the reaction [Lead results in increased expression of PINK1 mRNA] (PMID 34816377)
- [indole-3-carbinol co-treated with Diethylnitrosamine co-treated with Acetylcysteine] results in decreased expression of PIP mRNA (PMID 22129741)
- [indole-3-carbinol co-treated with Diethylnitrosamine co-treated with Acetylcysteine] results in decreased expression of PIWIL4 mRNA (PMID 22129741)
- Acetylcysteine inhibits the reaction [Ditiocarb results in increased expression of PLA2G4A mRNA] (PMID 16603213)
- Acetylcysteine inhibits the reaction [Hydrogen Peroxide results in decreased expression of PLA2G4A mRNA] (PMID 15683734)
- [indole-3-carbinol co-treated with Diethylnitrosamine co-treated with Acetylcysteine] results in decreased expression of PLIN2 mRNA (PMID 22129741)
- [indole-3-carbinol co-treated with Diethylnitrosamine co-treated with Acetylcysteine] results in decreased expression of PLPPR1 mRNA (PMID 22129741)
- Acetylcysteine inhibits the reaction [Dietary Fats results in increased expression of PNPLA3 mRNA] (PMID 21051528)
- [indole-3-carbinol co-treated with Diethylnitrosamine co-treated with Acetylcysteine] results in decreased expression of PNPLA5 mRNA (PMID 22129741)
- [indole-3-carbinol co-treated with Diethylnitrosamine co-treated with Acetylcysteine] results in decreased expression of PNRC1 mRNA (PMID 22129741)
- Acetylcysteine affects the reaction [3,4,5,3',4'-pentachlorobiphenyl results in increased activity of PON1 protein] (PMID 23644946)
- Acetylcysteine inhibits the reaction [iron(II)-ascorbic acid complex results in increased expression of PON2 protein] (PMID 17916643)
- Acetylcysteine inhibits the reaction [yttrium chloride results in decreased expression of PPARG protein] (PMID 35088107)
- Buthionine Sulfoximine inhibits the reaction [Acetylcysteine results in increased expression of PPARG mRNA] (PMID 17602960)
- Buthionine Sulfoximine inhibits the reaction [Acetylcysteine results in increased expression of PPARG protein] (PMID 17602960)
- Acetylcysteine inhibits the reaction [Atorvastatin results in increased expression of PPARGC1A mRNA] (PMID 21775390)
- Acetylcysteine inhibits the reaction [bisphenol A results in decreased expression of PPARGC1A protein] (PMID 30641872)
- Acetylcysteine inhibits the reaction [Cadmium Chloride results in decreased expression of PPARGC1A mRNA] (PMID 36493885)
- Acetylcysteine inhibits the reaction [Cadmium Chloride results in decreased expression of PPARGC1A protein] (PMID 36493885)
- Acetylcysteine inhibits the reaction [Hydrogen Peroxide results in decreased expression of PPARGC1A protein] (PMID 30104959)
- Acetylcysteine inhibits the reaction [Monocrotophos results in decreased expression of PPARGC1A mRNA] (PMID 35403558)
- Acetylcysteine inhibits the reaction [sodium bisulfite results in decreased expression of PPARGC1A mRNA] (PMID 26980303)
- Acetylcysteine inhibits the reaction [Cadmium Chloride results in decreased expression of PPARGC1B mRNA] (PMID 36493885)
- Acetylcysteine inhibits the reaction [Cadmium Chloride results in decreased expression of PPARGC1B protein] (PMID 36493885)
- Acetylcysteine inhibits the reaction [4-hydroxy-2-nonenal results in increased expression of PPP1R15A mRNA] (PMID 24291486)
- Acetylcysteine inhibits the reaction [Cadmium Chloride results in decreased methylation of and results in increased phosphorylation of PPP2CA protein] (PMID 18703135)
- Acetylcysteine inhibits the reaction [Cadmium Chloride results in decreased expression of PPP2R1B protein] (PMID 18703135)
- Acetylcysteine inhibits the reaction [Cadmium Chloride results in decreased expression of PPP5C protein] (PMID 18703135)
- Acetylcysteine inhibits the reaction [Hydrogen Peroxide results in decreased expression of PPP5C protein] (PMID 19038359)
- [indole-3-carbinol co-treated with Diethylnitrosamine co-treated with Acetylcysteine] results in decreased expression of PRH1 mRNA (PMID 22129741)
- Acetylcysteine inhibits the reaction [Cadmium Chloride results in decreased phosphorylation of PRKAA1 protein] (PMID 21195169)
- Acetylcysteine inhibits the reaction [Cadmium results in increased phosphorylation of PRKCD protein] (PMID 27658547)
- Acetylcysteine inhibits the reaction [Cadmium results in increased expression of PRKN mRNA] (PMID 34816377)
- Acetylcysteine inhibits the reaction [Lead results in increased expression of PRKN mRNA] (PMID 34816377)
- Acetylcysteine inhibits the reaction [sodium arsenite results in decreased secretion of PRL protein] (PMID 27151894)
- Acetylcysteine inhibits the reaction [[indole-3-carbinol co-treated with Diethylnitrosamine] results in increased expression of PRL7B1 mRNA] (PMID 22129741)
- [indole-3-carbinol co-treated with Diethylnitrosamine co-treated with Acetylcysteine] results in decreased expression of PRL7B1 mRNA (PMID 22129741)
- Acetylcysteine inhibits the reaction [[indole-3-carbinol co-treated with Diethylnitrosamine] results in increased expression of PRLR mRNA] (PMID 22129741)
- [indole-3-carbinol co-treated with Diethylnitrosamine co-treated with Acetylcysteine] results in decreased expression of PRLR mRNA (PMID 22129741)
- Acetylcysteine inhibits the reaction [[indole-3-carbinol co-treated with Diethylnitrosamine] results in increased expression of PSAT1 mRNA] (PMID 22129741)
- [indole-3-carbinol co-treated with Diethylnitrosamine co-treated with Acetylcysteine] results in decreased expression of PSAT1 mRNA (PMID 22129741)
- Acetylcysteine inhibits the reaction [Cadmium Chloride results in decreased expression of PTEN protein] (PMID 21195169)
- Acetylcysteine inhibits the reaction [cadmium sulfate results in increased expression of PTGS2 mRNA] (PMID 22767315)
- Acetylcysteine inhibits the reaction [cadmium sulfate results in increased expression of PTGS2 protein] (PMID 22767315)
- Acetylcysteine inhibits the reaction [Mechlorethamine results in increased expression of PTGS2 mRNA] (PMID 38513841)
- Acetylcysteine inhibits the reaction [Mechlorethamine results in increased expression of PTGS2 protein] (PMID 38513841)
- Acetylcysteine inhibits the reaction [Nicotine results in increased expression of PTGS2 protein] (PMID 18068289)
- Acetylcysteine inhibits the reaction [TNF protein results in decreased phosphorylation of PTK2B protein] (PMID 23774252)
- [indole-3-carbinol co-treated with Diethylnitrosamine co-treated with Acetylcysteine] results in decreased expression of PTK6 mRNA (PMID 22129741)
- Acetylcysteine inhibits the reaction [nickel sulfate results in increased expression of PYCARD mRNA] (PMID 39515573)
- Acetylcysteine inhibits the reaction [nickel sulfate results in increased expression of PYCARD protein] (PMID 39515573)
- Acetylcysteine inhibits the reaction [Malathion results in increased expression of PYGL mRNA] (PMID 25449180)
- Acetylcysteine inhibits the reaction [Tobacco Smoke Pollution results in increased expression of RAB24 protein] (PMID 16137721)
- Acetylcysteine inhibits the reaction [[indole-3-carbinol co-treated with Diethylnitrosamine] results in increased expression of RAB30 mRNA] (PMID 22129741)
- [indole-3-carbinol co-treated with Diethylnitrosamine co-treated with Acetylcysteine] results in decreased expression of RAB30 mRNA (PMID 22129741)
- Acetylcysteine inhibits the reaction [Cadmium Chloride results in increased expression of RAC1 protein] (PMID 21195169)
- [indole-3-carbinol co-treated with Diethylnitrosamine co-treated with Acetylcysteine] results in increased expression of RAF1 mRNA (PMID 22129741)
- Acetylcysteine inhibits the reaction [[Maneb co-treated with Paraquat] results in increased expression of RB1 mRNA] (PMID 29859004)
- Acetylcysteine inhibits the reaction [Maneb results in increased expression of RB1 mRNA] (PMID 29859004)
- Acetylcysteine inhibits the reaction [Paraquat results in increased expression of RB1 mRNA] (PMID 29859004)
- Acetylcysteine inhibits the reaction [Lipopolysaccharides affects the localization of REL protein] (PMID 11970852)
- Acetylcysteine inhibits the reaction [7-ketocholesterol results in increased expression of and results in increased phosphorylation of RELA protein] (PMID 25845326)
- Acetylcysteine inhibits the reaction [Acrylamide results in increased expression of and affects the localization of RELA protein] (PMID 29426002)
- Acetylcysteine inhibits the reaction [beta-hexachlorocyclohexane affects the localization of RELA protein] (PMID 19760616)
